RHEA:56512: 3-O-[beta-D-GlcA-(1->3)-beta-D-Gal-(1->3)-beta-D-Gal-(1->4)-beta-D-2-O-P-Xyl]-L-seryl-[protein] + H2O = 3-O-(beta-D-GlcA-(1->3)-beta-D-Gal-(1->3)-beta-D-Gal-(1->4)-beta-D-Xyl)-L-seryl-[protein] + phosphate

Left side:
- 3-O-[beta-D-GlcA-(1->3)-beta-D-Gal-(1->3)-beta-D-Gal-(1->4)-beta-D-2-O-P-Xyl]-L-seryl-[protein]: GENERIC:14559; reactive part O(3)-(beta-D-glucuronosyl-(1->3)-beta-D-galactosyl-(1->3)-beta-D-galactosyl-(1->4)-beta-D-2-O-phospho-xylosyl)-L-serine residue (CHEBI:140495)
- H2O [water]: CHEBI:15377; formula H2O, charge 0; SMILES O
Right side:
- 3-O-(beta-D-GlcA-(1->3)-beta-D-Gal-(1->3)-beta-D-Gal-(1->4)-beta-D-Xyl)-L-seryl-[protein]: GENERIC:12573; reactive part 3-O-(beta-D-glucuronosyl-(1->3)-beta-D-galactosyl-(1->3)-beta-D-galactosyl-(1->4)-beta-D-xylosyl)-L-serine residue (CHEBI:132093)
- phosphate [hydrogenphosphate]: CHEBI:43474; formula HO4P, charge -2; SMILES O=P([O-])([O-])O
Reaction SMILES (left to right): *N[C@@H](CO[C@@H]1OC[C@@H](O[C@@H]2O[C@H](CO)[C@H](O)[C@H](O[C@@H]3O[C@H](CO)[C@H](O)[C@H](O[C@@H]4O[C@H](C(=O)[O-])[C@@H](O)[C@H](O)[C@H]4O)[C@H]3O)[C@H]2O)[C@H](O)[C@H]1OP(=O)([O-])[O-])C(*)=O.[H]O[H]>>*N[C@@H](CO[C@@H]1OC[C@@H](O[C@@H]2O[C@H](CO)[C@H](O)[C@H](O[C@@H]3O[C@H](CO)[C@H](O)[C@H](O[C@@H]4O[C@H](C(=O)[O-])[C@@H](O)[C@H](O)[C@H]4O)[C@H]3O)[C@H]2O)[C@H](O)[C@H]1O)C(*)=O.O=P([O-])([O-])O
Status: approved, chemically balanced.

Enzymes curated in Swiss-Prot (5 proteins, 5 organisms):
- Homo sapiens (Human): PXYLP1, 2-phosphoxylose phosphatase 1 (Q8TE99; experimental; PMID:24425863)
- Danio rerio (Zebrafish) (Brachydanio rerio): pxylp1, 2-phosphoxylose phosphatase 1 (Q6DH46; by similarity)
- Mus musculus (Mouse): Pxylp1, 2-phosphoxylose phosphatase 1 (Q8BHA9; by similarity)
- Rattus norvegicus (Rat): Pxylp1, 2-phosphoxylose phosphatase 1 (Q66H78; by similarity)
- Xenopus tropicalis (Western clawed frog) (Silurana tropicalis): pxylp1, 2-phosphoxylose phosphatase 1 (Q0IHQ9; by similarity)

Literature: PMID:24425863
